Candidate Homo sapiens genes, from OCR of the figure and alias matching: ACE2, ACE, C3, TF, C5, TFPI
Candidate Mus musculus genes, from OCR of the figure and alias matching: Ang3, Ang2, Ang4, Ang5, Ang6, Ace2, Ace, C3, Tfpi

Caption: Endothelial dysfunction in COVID-19. (A) SARS-CoV-2 infection reduces ACE2 expression on endothelial cells, which leads to activation of the kallikrein–kinin system and the renin–angiotensin system. Increased des-Arg(9)-bradykinin (DABK) and angiotensin II (Ang II) activate bradykinin receptors (BKRs) and type 1 angiotensin receptors (AT1R) for prothrombotic signaling and endothelial dysfunction, whereas antithrombotic signaling via MAS receptors stimulated by Ang 1–7 is reduced. (B) Sustained immune responses in COVID-19 cause endothelial dysfunction through suppressing expression of anti-inflammatory and antithrombotic factors, such as nitric oxide (NO), prostacyclin (PGI2), thrombomodulin, activated protein C, tissue factor pathway inhibitor (TFPI), and antithrombin III (AT III), and degradation of glycocalyx. (C) SARS-CoV-2 infection activates the complement system via the classical, lectin, and alternative pathways. Activation of C3 and C5 convertases leads to inflammation, thrombosis, and endothelial injury. MAC, membrane attack complex; MASP-2, mannose-binding lectin-associated serine protease 2.
Paper: Pathogenic Basis of Thromboinflammation and Endothelial Injury in COVID-19: Current Findings and Therapeutic Implications. Yasutomi Higashikuni, et al. Int J Mol Sci. 2021 Nov;22(21):12081. PMC8584434, F4
Pathway figure: Pathogenic Basis of Thromboinflammation and Endothelial Injury in COVID-19: Current Findings and Therapeutic Implications
